RalA downstream regulated genes
Organism: Homo sapiens. WikiPathways WP2290.
Classified as: Ras family mediated signaling pathway; chronic myeloid leukemia

Downstream genes of RalA signaling pathways, including the Rac-family GTPase-activating protein RLIP (also known as RLIP76 and ralA binding protein 1 (RALBP1)), CDC42(cell division cycle 42), RAC1 (ras-related C3 botulinum toxin substrate 1), RAC2, RAC3, the Y-box transcription factor ZO-1-associated nucleic acidbinding protein (ZONAB, also known as cold shock domain protein A (CSDA)), and two subunits of the exocyst complex, SEC5 (also known as exocyst complex component 2 (EXOC2)) and EXO84 (also known as EXOC8), which are involved in regulating cell proliferation, apoptosis and migration

Interactions (the order is not curated; it follows the arrows of the diagram):
1. RAS (HRAS, KRAS, NRAS) -> RalA
2. RalA -> RALBP1
3. RalA -> ZONAB (YBX3)
4. RalA -> EXOC84
5. RalA -> SEC5 (EXOC2)
6. RALBP1 -> CDC42
7. RALBP1 -> RAC3
8. RALBP1 -> RAC2
9. RALBP1 -> RAC1

Genes and proteins (12): YBX3, EXOC2, EXOC8, RALBP1, CDC42, RAC3, RAC2, RAC1, HRAS, KRAS, NRAS, RALA

References:
- Fei J et al. (2012) miR-181a post-transcriptionally downregulates oncogenic RalA and contributes to growth inhibition and apoptosis in chronic myelogenous leukemia (CML). PLoS One. PMID 22442671